iE2348C_1286: Glutamate metabolism
Organism: Escherichia coli O127:H6 str. E2348/69
1 reaction and 2 genes.

reaction | equation | compartment | EC | gene rule | PMID
Glutamate synthase (NADPH) | 2-Oxoglutarate + L-Glutamine + H+ + NADPH => 2 L-Glutamate + NADP+ | cytosol | 1.4.1.13 | E2348C_RS18725 and E2348C_RS18730 | -

Genes: E2348C_RS18725, E2348C_RS18730